Pathway figure: Generic Synthesis of Bisamide Lead Optimization Analogues
Paper: HSF1 Pathway Inhibitor Clinical Candidate (CCT361814/NXP800) Developed from a Phenotypic Screen as a Potential Treatment for Refractory Ovarian Cancer and Other Malignancies. A. Elisa Pasqua, et al. J Med Chem. 2023 Apr 27;66(8):5907-5936. PMC10150365, S1
